Data on one enzyme class from the literature (BRENDA)
Reaction: a hydroperoxyicosatetraenoate = an oxoicosatetraenoate + H2O
Natural substrates and products in Homo sapiens: (12R)-hydroperoxyeicosatetraenoic acid -> (8R)-hydroxy-(11R,12R)-epoxyeicosa-(5Z,9E,14Z)-trienoic acid + 12-oxoeicosatetraenoic acid (preferred substrate; product: 2:1 ratio) [Yu 2003]; (12R)-HPETE -> ? (best substrate) [Yu 2006]; (12S)-HPETE -> ? [Yu 2006]; (15S)-HPETE -> ? [Yu 2006]; (5S)-HPETE -> (7R)-hydroxy-(5S,6S)-epoxyeicosa-(8Z,11Z,14Z)-trienoic acid + H2O [Yu 2006]; (8R)-HPETE -> ? [Yu 2006]; (12R)-HPETE -> (8R)-hydroxy-(11R,12R)-epoxyeicosa-(5Z,9E,14Z)-trienoic acid + H2O (preferred substrate) [Yu 2005]; (15S)-HPETE -> (15S)HETE + H2O [Yu 2005]
Substrates and products in Homo sapiens: (12R)-hydroperoxyeicosatetraenoic acid -> (8R)-hydroxy-(11R,12R)-epoxyeicosa-(5Z,9E,14Z)-trienoic acid + 12-oxoeicosatetraenoic acid (preferred substrate; product: 2:1 product ratio) [Yu 2003]; (12S)-hydroperoxyeicosatetraenoic acid -> (10R)-hydroxy-(11S,12S)-epoxyeicosa-(5Z,8Z,14Z)-trienoic acid + (8R)-hydroxy-(11S,12S)-epoxyeicosa-(5Z,9E,14Z)-trienoic acid + 12-oxoeicosatetraenoic acid [Yu 2003]; (15S)-hydroperoxyeicosatetraenoic acid -> (13R)-hydroxy-(14S,15S)-epoxyeicosa-(5Z,8Z,11Z)-trienoic acid + 12-oxoeicosatetraenoic acid [Yu 2003]; linoleic, arachidonic, and eicosapentaenoic acids, the methyl esters of arachidonic acid and linoleic acid, arachidonyl phosphatidylcholine, anandamide, and the cholesteryl ester of arachidonic acid are no substrates [Yu 2003]; (9E,11Z,14Z)-20:3omega6 -> (9S)-hydroperoxy-(10E,12E,14Z)-eicosatrienoic acid + H2O (good substrate) [Zheng 2010]; arachidonic acid + O2 -> 5-HPETE + 7-HPETE + 9-HPETE (in the absence of fatty acid hydroperoxides, the enzyme shows only weak and slow activity with arachidonic acid; product: 22%, 25%, and 29% yield, respectively) [Zheng 2010]; arachidonoyl-lysophosphatidic acid -> 15-HPETE-lysophosphatidic acid + 13-HPETE-lysophosphatidic acid + 11HPETE-lysophosphatidic acid + 5-HPETE-lysophosphatidic acid + H2O (product: 36%, 22%, 21%, and 13% yield, respectively) [Zheng 2010]; (5Z,8Z,10E,12R,14Z)-12-hydroperoxyeicosa-5,8,10,14-tetraenoate -> (8R)-hydroxy-(11R,12R)-epoxyeicosa-(5Z,9E,14Z)-trienoate + H2O [Yu 2007]
Activators (+) in Homo sapiens: (13S)-HPODE [Zheng 2010]
Inhibitors (-) in Homo sapiens: nordihydroguaiaretic acid (submicromolar concentrations of nordihydroguaiaretic acid cause a dose-dependent increase in reaction rate 83-4fold with 12R-HPETE and up to 6fold with 15S-HPETE) [Yu 2003]
Function in Homo sapiens: physiological function (the enzyme contributes to epidermal differentiation) [Yu 2007]; evolution (the lipoxygenase (LOX) family contains enzymes catalyzing dioxygenation or, for epidermis-type lipoxygenase 3 (eLOX-3), hydroperoxide isomerization of polyunsaturated fatty acids. Five LOX mRNAs are known to be expressed in human epidermal cells: eLOX-3, 12R-lipoxygenase (12RLOX), 12S-lipoxygenase (12S-LOX), 15-lipoxygenase 1 (15-LOX-1), and 15-lipoxygenase 2 (15-LOX-2), expression profiles, overview) [Simard-Bisson 2018]
Source tissue in Homo sapiens: keratinocyte [Yu 2003]; epidermis [Yu 2006]; epidermis (epidermis-type lipoxygenase 3) [Simard-Bisson 2018]; skin (expression analysis of the enzyme in normal human skin and tissue-engineered skin substitutes, overview. Human TESS are models of epidermal differentiation expressing various epidermal markers. Normal human skin and TESS present the four expected epidermal layers: the basal, spinous, granular, and cornified layers. Enzyme eLOX3 is similarly expressed in TESS when compared with normal human skin) [Simard-Bisson 2018]
Variants in Homo sapiens: R396S (inactive) [Yu 2005]; V500F (inactive) [Yu 2005]; A451G (unlike wild type enzyme, the mutant reacts well with arachidonic acid even in the absence of fatty acid hydroperoxides, yet only after an unusually long lag phase of about 20 min) [Zheng 2010]
Cloning in Homo sapiens: expressed in Escherichia coli BL21(DE3) cells [Yu 2003, Yu 2006]; expressed in Escherichia coli and COS7 cells [Yu 2005]
Purification in Homo sapiens: Ni-NTA column chromatography [Yu 2003]; Ni-NTA agarose column chromatography [Yu 2006]
Natural substrates and products in Mus musculus: (12R)-HPETE -> ? [Yu 2006]; (12S)-HPETE -> ? [Yu 2006]; (15S)-HPETE -> ? [Yu 2006]; (5S)-HPETE -> (7R)-hydroxy-(5S,6S)-epoxyeicosa-(8Z,11Z,14Z)-trienoic acid + H2O [Yu 2006]; (8R)-HPETE -> ? (best substrate) [Yu 2006]; (8S)-HPETE -> (10R)-hydroxy-(8S,9S)-epoxyeicosa-(5Z,11Z,14Z)-trienoic acid + H2O [Yu 2006]
Function in Mus musculus: malfunction (mutations in nine different genes are known to be responsible for ichthyoses. One of them is the lipoxygenase gene Aloxe3 encoding the epidermal lipoxygenase-3 (eLOX-3). eLOX-3-deficient mice decease rapidly after birth due to transepidermal water loss, short life-span of eLOX-3 null mice. For a prenatal gene therapy approach, intra-amniotic delivery of eLOX-3 to mice at gestational day 14.5, both via an adenoviral vector and as recombinant protein, is undertaken resulting in fetal growth restriction and intrauterine death. Periodic acid-Schiff staining and RT-PCR analysis of placentae from fetuses exposed to eLOX-3 indicate a lack of glycogen trophoblasts in the junctional zone, overview. Placenta-specific gene expression is altered. Thus, the observed prenatal toxicity of eLOX-3 can be due to a strong effect on placental development) [Vierling 2014]; physiological function (the epidermal lipoxygenase-3 (eLOX-3) is involved in the conversion of fatty acids to specific epoxyalcohol derivatives such as ceramide precursors and hepoxilins and plays an important role in the generation of the permeability barrier of the skin, which protects against dehydration and physical injury. eLOX-3 appears to have some impact on the expression of genes that indirectly influence fetal development) [Vierling 2014]
Source tissue in Mus musculus: epidermis [Yu 2006, Vierling 2014]; placenta [Vierling 2014]
Cloning in Mus musculus: expressed in Escherichia coli BL21(DE3) cells [Yu 2006]
Purification in Mus musculus: Ni-NTA agarose column chromatography [Yu 2006]

Enzyme: EC 4.2.1.152: hydroperoxy icosatetraenoate dehydratase.
Class: Lyases > Carbon-oxygen lyases > Hydro-lyases
Synonyms: eLOX3, epidermal lipoxygenase-3, epidermal LOX type 3, hepoxilin synthase
BRENDA pathways: arachidonic acid metabolism
Protein in Homo sapiens: studied in [Yu 2003, Yu 2006, Yu 2005, Zheng 2010, Yu 2007]; ALOXE3 (Q9BYJ1) [Simard-Bisson 2018]
Names used in Homo sapiens: eLOX3 [Yu 2003, Yu 2006, Yu 2005, Zheng 2010, Yu 2007]; epidermal LOX type 3 [Yu 2003]; epidermal lipoxygenase-3 [Yu 2006, Yu 2005, Zheng 2010]; hepoxilin synthase [Yu 2005]; ALOXE3 [Simard-Bisson 2018]; eLOX-3 [Simard-Bisson 2018]; epidermis-type lipoxygenase 3 [Simard-Bisson 2018]
Protein in Mus musculus: studied in [Yu 2006]; Aloxe3 (Q9WV07) [Vierling 2014]
Names used in Mus musculus: eLOX3 [Yu 2006]; epidermal lipoxygenase-3 [Yu 2006, Vierling 2014]; ALOXE3 [Vierling 2014]; eLOX-3 [Vierling 2014]

References:
[Yu 2003] Yu, Z.; Schneider, C.; Boeglin, W.E.; Marnett, L.J.; Brash, A.R. The lipoxygenase gene ALOXE3 implicated in skin differentiation encodes a hydroperoxide isomerase (2003), Proc. Natl. Acad. Sci. USA, 100, 9162-9167.
[Yu 2006] Yu, Z.; Schneider, C.; Boeglin, W.E.; Brash, A.R. Human and mouse eLOX3 have distinct substrate specificities: implications for their linkage with lipoxygenases in skin (2006), Arch. Biochem. Biophys., 455, 188-196.
[Yu 2005] Yu, Z.; Schneider, C.; Boeglin, W.E.; Brash, A.R. Mutations associated with a congenital form of ichthyosis (NCIE) inactivate the epidermal lipoxygenases 12R-LOX and eLOX3 (2005), Biochim. Biophys. Acta, 1686, 238-247.
[Zheng 2010] Zheng, Y.; Brash, A.R. Dioxygenase activity of epidermal lipoxygenase-3 unveiled: typical and atypical features of its catalytic activity with natural and synthetic polyunsaturated fatty acids (2010), J. Biol. Chem., 285, 39866-39875.
[Yu 2007] Yu, Z.; Schneider, C.; Boeglin, W.E.; Brash, A.R. Epidermal lipoxygenase products of the hepoxilin pathway selectively activate the nuclear receptor PPARalpha (2007), Lipids, 42, 491-497.
[Simard-Bisson 2018] Simard-Bisson, C.; Parent, L.A.; Moulin, V.J.; Fruteau de Laclos, B. Characterization of epidermal lipoxygenase expression in normal human skin and tissue-engineered skin substitutes (2018), J. Histochem. Cytochem., 66, 813-824 .
[Vierling 2014] Vierling, F.; Dick, A.; Wahlbuhl, M.; Krieg, P.; Henke, C.; Ruebner, M.; Schneider, H. Surprising prenatal toxicity of epidermal lipoxygenase-3 (2014), Placenta, 35, 776-779 .